Organism: Armillaria gallica
EC: 1.-.-.-
Specific function: Cytochrome P450 monooxygenase, part of the gene cluster that mediates the biosynthesis of melleolides, a range of antifungal and phytotoxic polyketide derivatives composed of an orsellinic acid (OA) moiety esterified to various sesquiterpene alcohols (Probable). The first step in melleolides biosynthesis is performed by the delta(6)-protoilludene synthase PRO1 which catalyzes the cyclization of farnesyl diphosphate to protoilludene (PubMed:21148562). The orsellinic acid synthase armB produces OA by condensing acetyl-CoA with 3 malonyl-CoA units in a three-round chain elongation reaction folowed by a C2-C7 ring closure (By similarity). ArmB further catalyzes the trans-esterification of OA to the various sesquiterpene alcohols resulting from the hydroxylation of protoilludene (By similarity). The melleolides cluster also includes 5 cytochrome P450 monooxygenases, 4 NAD(+)-dependent oxidoreductases, one flavin-dependent oxidoreductase, and one O-methyltransferase (By similarity). The cytochrome P450 monooxygenases may be involved in protoilludene hydroxylation to elaborate melleolides with multiple alcohol groups, such as melleolide D, which carries alcohol functionalities at C-4, C-5, C-10, and C-13 (By similarity). The role of the NAD(+)-dependent enzymes remains unknown (By similarity). Numerous melleolides, including arnamial, show 5'-O-methylation of the aromatic moiety which may be catalyzed by the methyltransferase encoded in the cluster (By similarity). The flavin-dependent oxidoreductase might represent the dehydrogenase yielding the aldehyde in position 1 of arnamial and other melleolides (By similarity). Finally, several halogenase localized outside of the cluster, are able to catalyze the transfer of a single chlorine atom to the melleolide backbone, resulting in a 6'-chloromelleolide product (By similarity).
Domains: p450 (PF00067)

Associated metabolites
Chlorine atom

Gene Ontology
Cellular component: integral to membrane
Molecular function: iron ion binding; monooxygenase activity; heme binding; oxidoreductase activity, acting on paired donors, with incorporation or reduction of molecular oxygen

References
PMID 29085064, PMID 21376582, PMID 23864890, PMID 26952552, PMID 27592257, PMID 29614282, PMID 31488037, PMID 21148562, PMID 25746621, PMID 30963893, PMID 31746694

Protein: Cytochrome P450 monooxygenase ARMGADRAFT_1018417 (UniProt A0A2H3CNS9, HMDBP12732); also called Melleolide biosynthesis cluster protein ARMGADRAFT_1018417